FTH1P15 (Homo sapiens): relations recorded in Comparative Toxicogenomics Database

FTH1P15 is affected by S-(1,2-dichlorovinyl)-L-cysteine [PMID 35811015]; bisphenol A [PMID 27685785]; lipopolysaccharide [PMID 35811015].